ADPRS (ADP-ribosylhydrolase like 2)
Signalling relations curated in SPIKE. Organism: Homo sapiens.

Interacts with: FRA10AC1 (IP) [PMID 16169070]; HEXD (Y2H) [PMID 16169070]